A human gene variant entry

Variations
* mutations; OmimVar: 180902

Networks
* Calcium signaling (nt06528)

Diseases
* Arrhythmogenic right ventricular cardiomyopathy (H00293)

The variant described above: RYR2 mutation
KEGG variant 6262v1, Homo sapiens
Type: Loss of function
Gene: RYR2  ryanodine receptor 2

References
* Fowler ED and Zissimopoulos S. Molecular, Subcellular, and Arrhythmogenic Mechanisms in Genetic RyR2 Disease. Biomolecules 12:1030 (2022) doi:10.3390/biom12081030
* Dulhunty AF. Molecular Changes in the Cardiac RyR2 With Catecholaminergic Polymorphic Ventricular Tachycardia (CPVT). Front Physiol 13:830367 (2022) doi:10.3389/fphys.2022.830367
